Glycan: (GalNAc)3 (GlcA)3 (LFuc)1 (S)5
KEGG glycan G12594

Properties:
Mass: 1702.4
Composition: (GalNAc)3 (GlcA)3 (LFuc)1 (S)5

Cross-references:
GlyTouCan: G01415OE
JCGGDB: JCGG-STR016075

References:
Kitagawa H et al. A novel pentasaccharide sequence GlcA(3-sulfate)(beta1-3)GalNAc(4-sulfate)(beta1-4)(Fuc alpha1-3)GlcA(beta1-3)GalNAc(4-sulfate) in the oligosaccharides isolated from king crab cartilage chondroitin sulfate K and its differential susceptibility to chondroitinases and hyaluronidase. Biochemistry 36:3998-4008 (1997) PMID:9092830
